heme b(in) = heme b(out)
Rhea reaction RHEA:75443

Left side:
- heme b [ferroheme b(2−)] (inside): CHEBI:60344; formula C34H30FeN4O4, charge -2; SMILES C=CC1=C(C)C2=Cc3c(C=C)c(C)c4n3[Fe-2]35n6c(c(C)c(CCC(=O)[O-])c6=CC6=[N+]3C(=C4)C(C)=C6CCC(=O)[O-])=CC1=[N+]25
Right side:
- heme b [ferroheme b(2−)] (outside): CHEBI:60344; formula C34H30FeN4O4, charge -2; SMILES C=CC1=C(C)C2=Cc3c(C=C)c(C)c4n3[Fe-2]35n6c(c(C)c(CCC(=O)[O-])c6=CC6=[N+]3C(=C4)C(C)=C6CCC(=O)[O-])=CC1=[N+]25
Reaction SMILES (left to right): C=CC1=C(C)/C2=C/C3=C(C=C)C(C)=C4/C=C5/C(C)=C(CCC(=O)[O-])C6=[N+]5[Fe-2]5(N43)N3C(=C6)C(CCC(=O)[O-])=C(C)/C3=C/C1=[N+]25>>C=CC1=C(C)/C2=C/C3=C(C=C)C(C)=C4/C=C5/C(C)=C(CCC(=O)[O-])C6=[N+]5[Fe-2]5(N43)N3C(=C6)C(CCC(=O)[O-])=C(C)/C3=C/C1=[N+]25
Status: approved, transport across a membrane, chemically balanced.
Cross-references: Reactome R-HSA-917892.5; Reactome R-HSA-9661408.3

Enzymes curated in Swiss-Prot (17 proteins, 8 organisms):
- Homo sapiens (Human): SLC48A1, Heme transporter HRG1 (Q6P1K1; curator inference; PMID:18418376, PMID:23395172); FLVCR2, Choline/ethanolamine transporter FLVCR2 (Q9UPI3; curator inference; PMID:20823265); FLVCR1, Choline/ethanolamine transporter FLVCR1 (Q9Y5Y0; experimental; PMID:15369674, PMID:20610401)
- Danio rerio (Zebrafish) (Brachydanio rerio): flvcr2a, Choline/ethanolamine transporter flvcr2a (A0A0R4ILB2; by similarity); flvcr2b, Choline/ethanolamine transporter flvcr2b (A0A8M9Q308; by similarity); slc48a1a, Heme transporter hrg1-B (Q6ZM28; by similarity); slc48a1b, Heme transporter hrg1-A (Q7T3B2; curator inference; PMID:18418376)
- Felis catus (Cat) (Felis silvestris catus): FLVCR1, Choline/ethanolamine transporter FLVCR1 (Q9N1F2; by similarity)
- Gallus gallus (Chicken): SLC48A1, Heme transporter HRG1 (Q5ZHU0; by similarity)
- Mus musculus (Mouse): Flvcr1, Choline/ethanolamine transporter FLVCR1 (B2RXV4; curator inference; PMID:23187127); Flvcr2, Choline/ethanolamine transporter FLVCR2 (Q91X85; by similarity); Slc48a1, Heme transporter HRG1 (Q9D8M3; curator inference; PMID:23395172)
- Mus terricolor (Earth-colored mouse) (Mus dunni): Flvcr1, Choline/ethanolamine transporter FLVCR1 (Q9ES43; by similarity)
- Rattus norvegicus (Rat): Slc48a1, Heme transporter HRG1 (B0BNL4; by similarity); Flvcr2, Choline/ethanolamine transporter FLVCR2 (P60815; by similarity)
- Xenopus laevis (African clawed frog): slc48a1-b, Heme transporter hrg1-B (Q4FZW7; by similarity); slc48a1-a, Heme transporter hrg1-A (Q63ZL3; by similarity)

Literature: PMID:27923065, PMID:9657107, PMID:20610401, PMID:15369674
